EC 3.1.99.B1: flap endonuclease-1 (BRENDA) (part 2 of 2)
Reaction: endonucleases that remove 5' DNA sequences from a DNA structure called a DNA flap. The DNA flap structure occurs in double-stranded DNA containing a single-stranded break where the 5' portion of the downstream strand is too long and overlaps the 3' end of the upstream strand. Flap endonucleases cleave the downstream strand of the overlap flap structure precisely after the first base-paired nucleotide, creating a ligatable nick.

Protein in Archaeoglobus fulgidus: fen (O29975) [Williams 2007, Chapados 2004, Hosfield 1998, Dorι 2006]
Natural substrates and products in Archaeoglobus fulgidus: DNA + H2O -> ? (catalyzes the exonucleolytic hydrolysis of blunt ended duplex DNA substrates and the endonucleolytic cleavage of 5-bifurcated nucleic acids at the junction formed between single and doublestranded DNA; product: products possessing a 5-phosphate and a 3-hydroxyl group) [Williams 2007]; flap DNA + H2O -> ? [Williams 2007]; the structure-specific nuclease is involved in DNA replication and repair. In DNA replication the enzyme removes the RNA primer of the lagging strand synthesis. In DNA repair, FEN-1 eliminates the damaged DNA and maintains genome integrity by preventing repeat sequence expansion. It recognizes branched structures containing single unpaired ssDNA (flap). Both the 3'-flap and 5'-flap are recognized by the enzyme and the 5'-flap region is excised. The product is a nicked duplex, which is subsequently sealed by DNA ligase [Dorι 2006]
Substrates and products in Archaeoglobus fulgidus: DNA + H2O -> ? (DNA substrates without a 3-extrahelical nucleotide and with either no or a shortened 5-flap; product: products possessing a 5-phosphate and a 3-hydroxyl group) [Williams 2007]; other DNA structures tested are found to be poor substrates [Williams 2007]; a series of substrates of differing sizes is designed to test the effects of the presence or absence of an upstream duplex, a 5'-flap of varying length, and/or a 3'-extrahelical nucleotide but where possible identical sequence, is employed to minimise any effects due to alteration of sequence. Larger DNAs containing two duplex regions are effective substrates for the archaeal enzyme and undergo reaction at multiple sites when they lack a 3'-extrahelical nucleotide. Catalytic parameters of the Archaeoglobus fulgidus enzyme employing flap and double-flap substrates indicate that binding interactions with the 3'-extrahelical nucleotide stabilise the ground state FEN-DNA interaction, leading to stimulation of comparative reactions at DNA concentrations below saturation with the single flap substrate. Maximal multiple turnover rates of the archaeal enzyme with flap and double flap substrates are similar [Williams 2007]; the archaebacterial FEN-1 binds to flap, pseudo Y, 3' overhang, and nicked DNA structures. It binds weakly to 5' overhangs and shows no apparent affinity toward either single-stranded or duplex DNA [Hosfield 1998]
Metals and ions in Archaeoglobus fulgidus: Mg2+ (endonucleolytic cleavage of flap substrate is only supported by Mg2+ and Mn2+, the cleavage site preferences for each enzyme is altered in the presence of Mn2+) [Hosfield 1998]; Mn2+ (endonucleolytic cleavage of flap substrate is only supported by Mg2+ and Mn2+, the cleavage site preferences for each enzyme is altered in the presence of Mn2+) [Hosfield 1998]
KM in Archaeoglobus fulgidus: Km values given for all DNA structures that are found to be suitable substrates [Williams 2007]; catalytic parameters of reaction with flap and double-flap substrates with a shortened 5'-single-stranded region [Williams 2007]; kinetic parameters for flap substrate cleavage [Hosfield 1998]
kcat in Archaeoglobus fulgidus: turnover numbers values given for the DNA structures that are found to be suitable substrates [Williams 2007]; catalytic parameters of reaction with flap and double-flap substrates with a shortened 5'-single-stranded region [Williams 2007]
kcat/KM in Archaeoglobus fulgidus: catalytic parameters of reaction with flap and double-flap substrates with a shortened 5'-single-stranded region [Williams 2007]
Function in Archaeoglobus fulgidus: physiological function (the structure-specific nuclease is involved in DNA replication and repair. In DNA replication the enzyme removes the RNA primer of the lagging strand synthesis. In DNA repair, FEN-1 eliminates the damaged DNA and maintains genome integrity by preventing repeat sequence expansion. It recognizes branched structures containing single unpaired ssDNA (flap). Both the 3'-flap and 5'-flap are recognized by the enzyme and the 5'-flap region is excised. The product is a nicked duplex, which is subsequently sealed by DNA ligase) [Dorι 2006]
pH optimum in Archaeoglobus fulgidus: 8.8 [Hosfield 1998]
pH range in Archaeoglobus fulgidus: 5-9.5 (pH 5.0: 65% of maximal activity, pH 9.5: 21% of maximal activity) [Hosfield 1998]
Temperature optimum in Archaeoglobus fulgidus: 55 °C (assay at) [Williams 2007, Hosfield 1998]; 35 °C (enzyme begins to show activity at temperatures above 35 °C) [Hosfield 1998]
Crystal structure in Archaeoglobus fulgidus: crystal structure of the enzyme bound to dsDNA [Dorι 2006]
Cloning in Archaeoglobus fulgidus: expression in Escherichi coli [Chapados 2004]; expression in Escherichia coli [Hosfield 1998]
Names used in Archaeoglobus fulgidus: AfFEN [Williams 2007]; FEN [Williams 2007]; flap endonuclease (FENs catalyse both the 5'-exonucleolytic and structure-specific endonucleolytic reactions of DNA substrates) [Williams 2007]; FEN-1 [Hosfield 1998, Dorι 2006]

Protein in Tequatrovirus T4: rnh (P13319) [Kholod 2015]
Natural substrates and products in Tequatrovirus T4: phage T4 RNase H shows 5'-3'exonuclease (EC 3.1.13.2) and flap endonuclease (EC 3.1.99.) activities on dsDNA. THe enzyme exhibits also endonucleolytic cleavage to 5'- phosphomonoester, EC 3.1.26.4 [Kholod 2015]
Substrates and products in Tequatrovirus T4: synthetic DNA substrates are used [Kholod 2015]
Function in Tequatrovirus T4: evolution (RNase H belongs to the eukaryotic Mre11/Rad50 (MR) and bacterial SbcCD complex family. The crystal structure of T4 RNase H shows a close homology to flap endonucleases of the FEN-1 family rather than RNase H family. FEN-1 is a family of structure-specific 5'-nucleases, which is conserved from bacteriophage to humans) [Kholod 2015]; malfunction (the V43I substitution increases the ratio between exonuclease (EC 3.1.13.2) and endonuclease (EC 3.1.99.) activities of RNase H whereas L242I substitution does not affect the nuclease activity of RNase H in vitro. The Das13 mutant of RNase H has substitutions of valine 43 and leucine 242 with isoleucines. Both mutations are necessary for the full das mutant effect in vivo. The V43I substitution may lead to disposition of H4 helix, responsible for the interaction with the first base pairs of 5' end of branched DNA. These structural changes may affect unwinding of the first base pairs of gapped or nicked DNA generating a short flap and therefore may stabilize the DNA-enzyme complex. The L242I substitution does not affect the structure of RNase H and its role in providing the das-effect remains unclear) [Kholod 2015]; molecular modelling of the nuclease structure, and modeling of the function of flap endonucleases [Kholod 2015]; physiological function (RNase H is a 5'-nuclease required to remove RNA primers from lagging strand fragments during DNA replication. It forms the gp46/47 enzyme complex consists of a DNA-activated ATPase, an ssDNA endonuclease and a 3'-5' dsDNA exonuclease) [Kholod 2015]
Variants in Tequatrovirus T4: C724A (site-directed mutagenesis) [Kholod 2015]; L242I (naturally occuring mutation, the substitution does not affect the structure of RNase H and its role in providing the das-effect remains unclear) [Kholod 2015]; V43I (naturally occuring mutation, the V43I substitution may lead to disposition of H4 helix, responsible for the interaction with the first base pairs of 5' end of branched DNA. These structural changes may affect unwinding of the first base pairs of gapped or nicked DNA generating a short flap and therefore may stabilize the DNA-enzyme complex) [Kholod 2015]
pH optimum in Tequatrovirus T4: 8 (assay at) [Kholod 2015]
Temperature optimum in Tequatrovirus T4: 30 °C (assay at) [Kholod 2015]
Cloning in Tequatrovirus T4: gene rnh, DNA and amino acid sequence determination and analysis of the rnh genes from phages T4D, das13, NG163das13 and NG163, recombinant expression of N-terminally His6-tagged wild-type and mutant enzymes in Escherichia coli strain L21(DE3)/pLysE [Kholod 2015]
Purification in Tequatrovirus T4: recombinant N-terminally His6-tagged wild-type and mutant enzymes from Escherichia coli strain L21(DE3)/pLysE by nickel affinity chromatography, tag cleavage by TEV protease, dialysis, and again nickel affinity chromatography and dialysis [Kholod 2015]
Names used in Tequatrovirus T4: ribonuclease H [Kholod 2015]; RNase H [Kholod 2015]; RNH [Kholod 2015]; T4 RNase H [Kholod 2015]

Protein in Methanocaldococcus jannaschii: fen (Q58839) [Hosfield 1998, Bae 1999, Hwang 1998]
Substrates and products in Methanocaldococcus jannaschii: the archaebacterial FEN-1 binds to flap, pseudo Y, 3' overhang, and nicked DNA structures. It binds weakly to 5' overhangs and shows no apparent affinity toward either single-stranded or duplex DNA [Hosfield 1998]
Metals and ions in Methanocaldococcus jannaschii: Mg2+ (endonucleolytic cleavage of flap substrate is only supported by Mg2+ and Mn2+, the cleavage site preferences for each enzyme is altered in the presence of Mn2+) [Hosfield 1998]; Mn2+ (endonucleolytic cleavage of flap substrate is only supported by Mg2+ and Mn2+, the cleavage site preferences for each enzyme is altered in the presence of Mn2+) [Hosfield 1998]
KM in Methanocaldococcus jannaschii: kinetic parameters for flap substrate cleavage [Hosfield 1998]
pH optimum in Methanocaldococcus jannaschii: 8.8 [Hosfield 1998]
pH range in Methanocaldococcus jannaschii: 5.7-9.5 (pH 7.7: 77% of maximal activity, pH 9.5: 91% of maximal activity) [Hosfield 1998]
Temperature optimum in Methanocaldococcus jannaschii: 55 °C (assay at) [Hosfield 1998]
Temperature range in Methanocaldococcus jannaschii: 35 °C (enzyme begins to show activity at temperatures above 35 °C) [Hosfield 1998]
Crystal structure in Methanocaldococcus jannaschii: the crystal belongs to the space group of P2(1) with unit cell dimensions of a = 58.93 A, b = 42.53 A, c = 62.62 A and beta = 92.250, 2.0 A resolution, frozen crystal [Bae 1999]; crystals are grown at 7°C by hanging drop vapor diffusion method, crystal structure of FEN-1 from Methanococcus jannaschii, determined at 2.0 A resolution, reveals an active site with two metal ions residing on top of a deep cleft where several conserved acidic residues are clustered. Near the active site, a long flexible loop comprised of many basic and aromatic residues forms a hole large enough to accommodate the DNA substrate [Hwang 1998]
Cloning in Methanocaldococcus jannaschii: expression in Escherichia coli [Hosfield 1998, Hwang 1998]
Names used in Methanocaldococcus jannaschii: FEN-1 [Hosfield 1998, Bae 1999, Hwang 1998]

Protein in Sulfurisphaera tokodaii: fen (Q976H6) [Horie 2007]
Metals and ions in Sulfurisphaera tokodaii: Mg2+ (enzyme form StolL-FEN-1 exhibits activity in the concentration range 0.5-10 mM) [Horie 2007]
Subunits in Sulfurisphaera tokodaii: x * 41000, enzyme form StoL-FEN-1, SDS-PAGE [Horie 2007]
Molecular weight in Sulfurisphaera tokodaii: 41000 Da (x * 41000, enzyme form StoL-FEN-1, SDS-PAGE) [Horie 2007]
pH range in Sulfurisphaera tokodaii: 5-9 (enzyme form StolL-FEN-1 exhibits activity in the pH-range 5-9) [Horie 2007]
Thermal stability in Sulfurisphaera tokodaii: the pre-ATG region is essentail for activity and thermostability of the enzyme form StoFEN-1 [Horie 2007]; 80 °C (15 min, stable) [Horie 2007]; 100 °C (complete inactivation) [Horie 2007]
Storage in Sulfurisphaera tokodaii: -20°C, in 50% glycerol solution [Horie 2007]
Cloning in Sulfurisphaera tokodaii: expression in Escherichi coli [Horie 2007]
Names used in Sulfurisphaera tokodaii: FEN-1 [Horie 2007]; FEN-1 (two types of recombinant flap endonuclease-1: one of the two FEN-1 proteins is a product of the gene with AUG as the translational start codon (StoS-FEN-1). The other is a product of the gene with a new AUG start codon (StoL-FEN-1), which is inserted at 153 bases upstream of the original AUG codon. StoL-FEN-1 showed activity and thermostability, StoS-FEN-1 shows neither activity nor thermostability) [Horie 2007]

Protein in Pyrococcus furiosus: fen (O93634) [Hosfield 1998]
Substrates and products in Pyrococcus furiosus: the archaebacterial FEN-1s bind to flap, pseudo Y, 3' overhang, and nicked DNA structures. It binds weakly to 5' overhangs and shows no apparent affinity toward either single-stranded or duplex DNA [Hosfield 1998]
Metals and ions in Pyrococcus furiosus: Mg2+ (endonucleolytic cleavage of flap substrate is only supported by Mg2+ and Mn2+, the cleavage site preferences for each enzyme is altered in the presence of Mn2+) [Hosfield 1998]; Mn2+ (endonucleolytic cleavage of flap substrate is only supported by Mg2+ and Mn2+, the cleavage site preferences for each enzyme is altered in the presence of Mn2+) [Hosfield 1998]
KM in Pyrococcus furiosus: kinetic parameters for flap substrate cleavage [Hosfield 1998]
pH optimum in Pyrococcus furiosus: 8-8.8 [Hosfield 1998]
pH range in Pyrococcus furiosus: 5-9.5 (pH 5.0: 38% of maximal activity, pH 9.5: 56% of maximal activity) [Hosfield 1998]
Temperature optimum in Pyrococcus furiosus: 35 °C (enzyme begins to show activity at temperatures above 35 °C) [Hosfield 1998]; 55 °C (assay at) [Hosfield 1998]
Cloning in Pyrococcus furiosus: expression in Escherichia coli [Hosfield 1998]
Names used in Pyrococcus furiosus: FEN-1 [Hosfield 1998]

Protein in Tequintavirus T5: studied in [Williams 2007]
Natural substrates and products in Tequintavirus T5: DNA + H2O -> ? (catalyzes the exonucleolytic hydrolysis of blunt ended duplex DNA substrates and the endonucleolytic cleavage of 5-bifurcated nucleic acids at the junction formed between single and doublestranded DNA; product: products possessing a 5-phosphate and a 3-hydroxyl group) [Williams 2007]; flap DNA + H2O -> ? [Williams 2007]
Substrates and products in Tequintavirus T5: flap DNA + H2O -> ? (flap DNA with different sequences and secondary structure used; product: products possessing a 5-phosphate and a 3-hydroxyl group, length of product depends on the substrate used for the assay) [Williams 2007]
KM in Tequintavirus T5: Km values given for all DNA structures used in the study [Williams 2007]
kcat in Tequintavirus T5: turnover numbers values given for all DNA structures used in the study [Williams 2007]
Names used in Tequintavirus T5: FEN [Williams 2007]; flap endonuclease (FENs catalyse both the 5'-exonucleolytic and structure-specific endonucleolytic reactions of DNA substrates) [Williams 2007]; T5FEN [Williams 2007]

Protein in Desulfurococcus amylolyticus: fen (F2Z289) [Mase 2009]
Crystal structure in Desulfurococcus amylolyticus: sitting-drop vapour-diffusion method with monoammonium dihydrogen phosphate as the precipitant at pH 8.3. X-ray diffraction data are collected to 2.0 A resolution [Mase 2009]
Cloning in Desulfurococcus amylolyticus: expressed in Escherichia coli [Mase 2009]
Names used in Desulfurococcus amylolyticus: FEN1 [Mase 2009]

Protein in Pyrococcus horikoshii OT-3: fen (O50123) [Matsui 2014, Matsui 2004b]
Substrates and products in Pyrococcus horikoshii OT-3: FEN-1 has both 5'-flap endonuclease and 5'-3' exonuclease activities, FEN-1 activity is elevated by the presence of a 1 nucleotide expansion at the 3' end in the upstream primer of substrates called: structures with a 1 nt 3'-flap, which appear to be the most preferable substrates for FEN-1. Serial intermediates with a 1 nt 3'-flap and 5' variable-length flaps are formed by cooperative functioning of Pyrococcus horikoshii FEN-1 with either B or D DNA polymerases [Matsui 2014]; DNA + H2O -> ? (the aromatic residues Tyr33 and Phe79, and the aromatic cluster Phe278-Phe279 mainly contribute to the recognition of the substrates without the 3' projection of the upstream strand (the nick, 5'-recess-end, single-flap, and pseudo-Y substrates) for the both exo- and endo-activities, but play minor roles in recognizing the substrates with the 3' projection (the double flap substrate and the nick substrate with the 3' projection)) [Matsui 2004b]; the enzyme possesses 5'-flap endonuclease and 5'->3' exonuclease activity [Matsui 2004b]

Protein in Aeropyrum pernix: studied in [Collins 2004]
Crystal structure in Aeropyrum pernix: hanging-drop vapour diffusion [Collins 2004]
Cloning in Aeropyrum pernix: expression in Escherichia coli [Collins 2004]

Protein in Saccharolobus solfataricus: fen (Q980U8) [Beattie 2012]
Substrates and products in Saccharolobus solfataricus: reconstitution of Okazaki fragment maturation in vitro using proteins derived from the archaeon Sulfolobus solfataricus: six proteins are necessary and sufficient for coupled DNA synthesis, RNA primer removal and DNA ligation. PolB1, Fen1 and Lig1 provide the required catalytic activities, with coordination of their activities dependent upon the DNA sliding clamp, proliferating cell nuclear antigen [Beattie 2012]

Protein in Sulfurisphaera tokodaii 7: fen (Q976H6) [Horie 2007]

References:
[Williams 2007] Williams, R.; Sengerova, B.; Osborne, S.; Syson, K.; Ault, S.; Kilgour, A.; Chapados, B.R.; Tainer, J.A.; Sayers, J.R.; Grasby, J.A. Comparison of the catalytic parameters and reaction specificities of a phage and an archaeal flap endonuclease (2007), J. Mol. Biol., 371, 34-48.
[Collins 2004] Collins, B.K.; Tomanicek, S.J.; Lyamicheva, N.; Kaiser, M.W.; Mueser, T.C. A preliminary solubility screen used to improve crystallization trials: crystallization and preliminary X-ray structure determination of Aeropyrum pernix flap endonuclease-1 (2004), Acta Crystallogr. Sect. D, 60, 1674-1678.
[Mase 2009] Mase, T.; Kubota, K.; Miyazono, K.; Kawarabayasi, Y.; Tanokura, M. Crystallization and preliminary X-ray analysis of flap endonuclease 1 (FEN1) from Desulfurococcus amylolyticus (2009), Acta Crystallogr. Sect. F, 65, 923-925.
[Horie 2007] Horie, M.; Fukui, K.; Xie, M.; Kageyama, Y.; Hamada, K.; Sakihama, Y.; Sugimori, K.; Matsumoto, K. The N-terminal region is important for the nuclease activity and thermostability of the flap endonuclease-1 from Sulfolobus tokodaii (2007), Biosci. Biotechnol. Biochem., 71, 855-865.
[Chapados 2004] Chapados, B.R.; Hosfield, D.J.; Han, S.; Qiu, J.; Yelent, B.; Shen, B.; Tainer, J.A. Structural basis for FEN-1 substrate specificity and PCNA-mediated activation in DNA replication and repair (2004), Cell, 116, 39-50.
[Beattie 2012] Beattie, T.R.; Bell, S.D. Coordination of multiple enzyme activities by a single PCNA in archaeal Okazaki fragment maturation (2012), EMBO J., 31, 1556-1567.
[Hosfield 1998] Hosfield, D.J.; Frank, G.; Weng, Y.; Tainer, J.A.; Shen, B. Newly discovered archaebacterial flap endonucleases show a structure-specific mechanism for DNA substrate binding and catalysis resembling human flap endonuclease-1 (1998), J. Biol. Chem., 273, 27154-27161.
[Bae 1999] Bae, K.W.; Baek, K.W.; Cho, C.S.; Hwang, K.Y.; Kim, H.-R.; Sung, H.-C.; Cho, Y. Expression, purification, characterization and crystallization of flap endonuclease-1 from Methanococcus jannaschii (1999), Mol. Cells, 9, 45-48.
[Hwang 1998] Hwang, K.Y.; Baek, K.; Kim, H.-Y.; Cho, Y. The crystal structure of flap endonuclease-1 from Methanococcus jannaschii (1998), Nat. Struct. Biol., 5, 707-713.
[Dorι 2006] Dorι, A.S.; Kilkenny, M.L.; Jones, S.A.; Oliver, A.W.; Roe, S.M.; Bell, S.D.; Pearl, L.H. Structure of an archaeal PCNA1-PCNA2-FEN1 complex: elucidating PCNA subunit and client enzyme specificity (2006), Nucleic Acids Res., 34, 4515-4526.
[Matsui 2014] Matsui, E.; Urushibata, Y.; Abe, J.; Matsui, I. Serial intermediates with a 1 nt 3'-flap and 5' variable-length flaps are formed by cooperative functioning of Pyrococcus horikoshii FEN-1 with either B or D DNA polymerases (2014), Extremophiles, 18, 415-427 .
[Matsui 2004b] Matsui, E.; Abe, J.; Yokoyama, H.; Matsui, I. Aromatic residues located close to the active center are essential for the catalytic reaction of flap endonuclease-1 from hyperthermophilic archaeon Pyrococcus horikoshii (2004), J. Biol. Chem., 279, 16687-16696 .
[Kholod 2015] Kholod, N.; Sivogrivov, D.; Latypov, O.; Mayorov, S.; Kuznitsyn, R.; Kajava, A.V.; Shlyapnikov, M.; Granovsky, I. Single substitution in bacteriophage T4 RNase H alters the ratio between its exo- and endonuclease activities (2015), Mutat. Res., 781, 49-57 .